Signaling pathways of TLR4
Toll-like Receptor 4 in CNS Pathologies. Madison M. Buchanan, et al. J Neurochem. ;114(1):13-27. PMC2909662, Figure 1

The signaling pathways of TLR4. MyD88-dependant signaling is common to most TLRs including TLRs 1,2,4 (shown) and 5,6,7,8,9,11 (not shown). TRIF-dependant signaling results from TLR4 and TLR3 activation only. Note that TLR3 resides in endosomal vesicles, shown here responding to engulfed foreign RNA. The pentagon shapes denotes proteins that interact through a TIR domain. The TRAM adaptor (lime green) is exclusive to TLR4 and coordinates the TRIF response through TLR4’s TIR domain. TRIF-dependant signaling primarily results in IFN-β production (red adaptors), but the TRIF pathway also induces “late stage” NF-κB activation through RIP 1 (white) and TRAF 6 (seafoam green). The MyD88-dependant cascade initiates “early stage” NF-κB activation through the IKKs (IKKs α,β,λ) and/or the MAPK pathway, leading to proinflammatory cytokine expression and subsequent amplification through additional immune pathways.

Possible Homo sapiens genes, matched automatically to the figure's text: TLR4, TLR2, TLR1, MAL, MYD88, TLR3, TRAF6, TRAF3, RELA, IRF3
